Possible Homo sapiens genes, matched automatically to the figure's text: RIPK1, TRAF1, BID, BRCA1, NEDD9, LIMK1, BMX, UBR1, UBR2

Caption: A model depicting the degradation of pro-apoptotic fragments mediated by UBR1/2 in response to apoptotic stimuli. Caspases or calpains generate pro-apoptotic fragments during the induction of apoptosis. These proteins expose destabilizing residues at the N-terminus, which are short-lived N-degron substrates. As a result, these pro-apoptotic fragments are selectively degraded by the Arg/N-degron pathway, contributing to cell survival. As a negative feedback mechanism, caspases can also inhibit UBR1 function by inducing its cleavage.
Paper: Signaling Pathways Regulated by UBR Box-Containing E3 Ligases. Jung Gi Kim, et al. Int J Mol Sci. 2021 Aug;22(15):8323. PMC8346999, F8
Pathway figure: Signaling Pathways Regulated by UBR Box-Containing E3 Ligases
